(iso)eugenol O-methyltransferase
Rhea reaction RHEA:80551

Enzyme classification: EC 2.1.1.146, (iso)eugenol O-methyltransferase
Equation: eugenol + S-adenosyl-L-methionine = O-methyleugenol + S-adenosyl-L-homocysteine + H(+)
Left side:
- eugenol: CHEBI:4917; formula C10H12O2, charge 0; SMILES C=CCc1ccc(O)c(OC)c1
- S-adenosyl-L-methionine [S-adenosyl-L-methionine zwitterion]: CHEBI:59789; formula C15H23N6O5S, charge 1; SMILES C[S+](CC[C@H]([NH3+])C(=O)[O-])C[C@H]1O[C@@H](n2cnc3c(N)ncnc32)[C@H](O)[C@@H]1O
Right side:
- O-methyleugenol: CHEBI:4918; formula C11H14O2, charge 0; SMILES C=CCc1ccc(OC)c(OC)c1
- S-adenosyl-L-homocysteine [S-adenosyl-L-homocysteine zwitterion]: CHEBI:57856; formula C14H20N6O5S, charge 0; SMILES Nc1ncnc2c1ncn2[C@@H]1O[C@H](CSCC[C@H]([NH3+])C(=O)[O-])[C@@H](O)[C@H]1O
- H(+) [hydron]: CHEBI:15378; formula H, charge 1; SMILES [H+]
Reaction SMILES (left to right): C=CCC1=CC=C(O)C(OC)=C1.C[S+](CC[C@H]([NH3+])C(=O)[O-])C[C@H]1O[C@@H](N2C=NC3=C2N=CN=C3N)[C@H](O)[C@@H]1O>>C=CCC1=CC(OC)=C(OC)C=C1.NC1=NC=NC2=C1N=CN2[C@@H]1O[C@H](CSCC[C@H]([NH3+])C(=O)[O-])[C@@H](O)[C@H]1O.[H+]
Status: approved, chemically balanced.
Cross-references: MetaCyc RXN-6741; KEGG R10250

Literature: PMID:9439593, PMID:16233496, PMID:9159948, PMID:11884690
